# condensin-2 complex subunit H2
KEGG ortholog K11490
Symbol: NCAPH2

## Functional classification
KEGG Orthology (KO) > Brite Hierarchies > Protein families: genetic information processing > Chromosome and associated proteins
Chromosome and associated proteins > Eukaryotic type > Chromosome condensation proteins > Condensin II

## Genes in model organisms
Homo sapiens (human): NCAPH2
Mus musculus (house mouse): Ncaph2
Arabidopsis thaliana (thale cress): HEB2
Rattus norvegicus (rat): Ncaph2
Danio rerio (zebrafish): ncaph2
Oryza sativa japonica (Japanese rice): 4343387

## References
Ono T et al. Differential contributions of condensin I and condensin II to mitotic chromosome architecture in vertebrate cells. Cell 115:109-21 (2003) PMID:14532007
